MNXR130955: 6-phosphofructokinase

Reaction: alpha-D-ribose 1-phosphate + H(+) + ADP = alpha-D-ribose + ATP
Mass and charge balanced.
Compounds:
- alpha-D-ribose 1-phosphate (MNXM1103205; chebi:57720), C5H9O8P, charge -2, SMILES O=P([O-])([O-])O[C@H]1O[C@H](CO)[C@@H](O)[C@H]1O
- H(+) (MNXM1; mnx:PROTON), H, charge 1, SMILES [H+]
- ADP (MNXM40333; chebi:456216), C10H12N5O10P2, charge -3, SMILES NC1=NC=NC2=C1N=CN2[C@@H]1O[C@H](COP(=O)([O-])OP(=O)([O-])[O-])[C@@H](O)[C@H]1O
- alpha-D-ribose (MNXM1108050; chebi:45506), C5H10O5, charge 0, SMILES OC[C@H]1O[C@H](O)[C@H](O)[C@@H]1O
- ATP (MNXM3; chebi:30616), C10H12N5O13P3, charge -4, SMILES NC1=NC=NC2=C1N=CN2[C@@H]1O[C@H](COP(=O)([O-])OP(=O)([O-])OP(=O)([O-])[O-])[C@@H](O)[C@H]1O
EC numbers: 2.7.1.11 (6-phosphofructokinase)

The same reaction in each source database:
- SABIO-RK 11962: ATP + Ribose = ADP + Ribose 1-phosphate
